Source: MetaCyc pathway diagram

Processes:
1. H2O [outer membrane-bounded periplasmic space] + (S)-5-hydroxyisourate [outer membrane-bounded periplasmic space] => (S)-2-oxo-4-hydroxy-4-carboxy-5-ureidoimidazoline [outer membrane-bounded periplasmic space] + H+ [outer membrane-bounded periplasmic space]
   catalysed by: HpxT; hydroxyisourate hydrolase [peroxisomal matrix]; YedX; S-allantoin synthase
2. H2O + O2 + urate => (S)-5-hydroxyisourate + hydrogen peroxide
   catalysed by: factor-independent urate hydroxylase (needs or is activated by Cu2+ [peroxisome]) (inhibited by xanthine [peroxisome])
3. (S)-2-oxo-4-hydroxy-4-carboxy-5-ureidoimidazoline + H+ => CO2 + (S)-(+)-allantoin
   catalysed by: S-allantoin synthase; HpxQ (inhibited by allopurinol)

Pathway name: urate conversion to allantoin I

Identifier: PWY-5691
